Cofactor and Prosthetic Group Metabolism in Escherichia coli BL21(DE3)
Subsystem of iEC1356_Bl21DE3, a genome-scale metabolic model of Escherichia coli BL21(DE3). It holds 1 reaction and 4 genes.
The model file names no subsystems; reactions are grouped by the subsystem or pathway that their identifiers have in BiGG, VMH, KEGG or MetaCyc, so a group may be only a fragment of its pathway.

- Hydrogen peroxide + Reduced thioredoxin → 2 H2O + Oxidized thioredoxin in the cytosol. Hydrogen peroxide reductase (thioredoxin) (EC 1.11.1.15, 1.11.1.16), encoded by (ECD_RS12330 and ECD_RS19125) or (ECD_RS12330 and ECD_RS12890) or ECD_RS08815.